Pathway figure: An atypical orthologue of 6-pyruvoyltetrahydropterin synthase can provide the missing link in the folate biosynthesis pathway of malaria parasites
Paper: An atypical orthologue of 6-pyruvoyltetrahydropterin synthase can provide the missing link in the folate biosynthesis pathway of malaria parasites. Sabine Dittrich, et al. Mol Microbiol. 2008 Feb;67(3):609-618. PMC2229834, Fig. 1

Caption: The conventional folate (a) and biopterin (b) biosynthetic pathways as found in (a) plants, bacteria and lower eukaryotes that are capable of de novo folate synthesis, and (b) in mammals and other organisms that utilize 5,6,7,8-tetrahydrobiopterin (BH4) as a cofactor. Certain organisms, such as some fungi, cyanobacteria and pseudomonads, possess both pathways. Pathway (c) involving the P. falciparum PTPS orthologue is demonstrated in this work and (d) shows the substrates (i), (iii) and products (ii), (iv) of conventional DHNA and PTPS enzymes respectively. Underlined product (ii) in pathways (a) and (c) is 6-hydroxymethyl-7,8-dihydropterin (6HMDP), the required substrate for PPPK. Asterisked product (iv) in pathway (c) was identified from its oxidation product (see text). Abbreviations: GTPC, GTP cyclohydrolase I; P, poorly defined phosphatase activity (thought in some systems to first involve loss of pyrophosphate then subsequent removal of the final phosphate); DHNA, dihydroneopterin aldolase; PPPK, hydroxymethyldihydropterin pyrophosphokinase; DHPS, dihydropteroate synthase; DHFS, dihydrofolate synthase; PTPS, pyruvoyltetrahydropterin synthase; SR, sepiapterin reductase.
